Regulation of CDC42 activity

Organism: Homo sapiens
Source: NCI-Nature Pathway Interaction Database cdc42_reg_pathway

Steps (the source gives no order; links and order are inferred where one step's product is used by another):

Reaction 1: Complex assembly
DOCK11 {active} + CDC42/GTP {active} [plasma membrane] → CDC42/GTP/DOCK11 [plasma membrane]
Where:
  CDC42/GTP {active} = complex of CDC42, GTP
  CDC42/GTP/DOCK11 = complex of DOCK11 {active}, CDC42, GTP
References, PMID: 16968698
Next: step 2

Reaction 2
GTP + CDC42/GDP {inactive} [plasma membrane] → CDC42/GTP {active} [plasma membrane] + GDP
Catalysed by: CDC42/GTP/DOCK11 [plasma membrane]
Where:
  CDC42/GDP {inactive} = complex of CDC42, GDP
References, PMID: 16968698

Reaction 3
GTP + CDC42/GDP {inactive} [plasma membrane] → CDC42/GTP {active} [plasma membrane] + GDP
Catalysed by: FRG (FARP2) {active} [cell-cell junction]
References, PMID: 15277544, 15504743

Reaction 4
GTP + CDC42/GDP {inactive} [plasma membrane] → CDC42/GTP {active} [plasma membrane] + GDP
Catalysed by: PI-4-5-P2 [plasma membrane]
References, PMID: 8798610

Reaction 5
GTP + CDC42/GDP {inactive} [plasma membrane] → CDC42/GTP {active} [plasma membrane] + GDP
Catalysed by: Tuba (DNMBP) {active} [cell-cell junction]
References, PMID: 17015620, 14506234

Reaction 6
CDC42/GTP {active} [plasma membrane] → Phosphate + CDC42/GDP {inactive} [plasma membrane]
Catalysed by: ARHGAP10 {active} [Golgi apparatus]
References, PMID: 15793564

Reaction 7
GTP + CDC42/GDP {inactive} [plasma membrane] → CDC42/GTP {active} [plasma membrane] + GDP
Catalysed by: betaPIX (ARHGEF7) {active}
References, PMID: 16892055

Reaction 8
GTP + CDC42/GDP {inactive} [plasma membrane] → CDC42/GTP {active} [plasma membrane] + GDP
Catalysed by: ARHGEF9 {active}
References, PMID: 16616186, 18208356, 10559246

Reaction 9
CDC42/GTP {active} [plasma membrane] → Phosphate + CDC42/GDP {inactive} [plasma membrane]
Catalysed by: RALBP1 {active}
References, PMID: 7673236

Reaction 10: Transport
CDC42/GDP {inactive} [cytoplasm] → CDC42/GDP {inactive} [plasma membrane]
Negative regulators: RHOGDI (ARHGDIA)
References, PMID: 19581296

Reaction 11
GTP + CDC42/GDP {inactive} [plasma membrane] → CDC42/GTP {active} [plasma membrane] + GDP
Catalysed by: Ephexin (NGEF) {active}
References, PMID: 11336673

Reaction 12
GTP + CDC42/GDP {inactive} [plasma membrane] → CDC42/GTP {active} [plasma membrane] + GDP
Catalysed by: DBL (MCF2) {active}
Negative regulators: NME1
References, PMID: 17297291, 17538024, 10652228, 1956381, 18728402, 18470881

Reaction 13
GTP + CDC42/GDP {inactive} [plasma membrane] → CDC42/GTP {active} [plasma membrane] + GDP
Catalysed by: alphaPIX (ARHGEF6) {active}
References, PMID: 15306850, 11741931, 15649357

Reaction 14
GTP + CDC42/GDP {inactive} [plasma membrane] → CDC42/GTP {active} [plasma membrane] + GDP
Catalysed by: DOCK11 {active}
References, PMID: 16968698

Reaction 15
GTP + CDC42/GDP {inactive} [plasma membrane] → CDC42/GTP {active} [plasma membrane] + GDP
Catalysed by: DBL (MCF2) {active}
Negative regulators: RHOGDI (ARHGDIA)
References, PMID: 10676816, 1439791, 19581296, 1429634, 11285260

Reaction 16
GTP + CDC42/GDP {inactive} [plasma membrane] → CDC42/GTP {active} [plasma membrane] + GDP
Catalysed by: Intersectin2 (ITSN2) {active}
References, PMID: 11748279

Reaction 17
GTP + CDC42/GDP {inactive} [plasma membrane] → CDC42/GTP {active} [plasma membrane] + GDP
Catalysed by: GEFT (ARHGEF25) {active}
References, PMID: 12547822

Reaction 18
GTP + CDC42/GDP {inactive} [plasma membrane] → CDC42/GTP {active} [plasma membrane] + GDP
Catalysed by: DOCK10 {active}
References, PMID: 15710388

Reaction 19
GTP + CDC42/GDP {inactive} [plasma membrane] → CDC42/GTP {active} [plasma membrane] + GDP
Catalysed by: Vav3 {active} [plasma membrane]
References, PMID: 15728722

Reaction 20
GTP + CDC42/GDP {inactive} [plasma membrane] → CDC42/GTP {active} [plasma membrane] + GDP
Catalysed by: DOCK9 {active}
References, PMID: 19745154, 15247287, 12432077, 12172552, 19156867, 18056264

Reaction 21
GTP + CDC42/GDP {inactive} [plasma membrane] → CDC42/GTP {active} [plasma membrane] + GDP
Catalysed by: DOCK6 {active}
References, PMID: 17196961

Reaction 22
GTP + CDC42/GDP {inactive} [plasma membrane] → CDC42/GTP {active} [plasma membrane] + GDP
Catalysed by: VAV2 {active} [plasma membrane]
References, PMID: 10744696, 15850391, 15728722, 10982832, 14506284

Reaction 23: Complex assembly
Inputs: CDC42/GTP {active}
Compartment: plasma membrane

Reaction 24
GTP + CDC42/GDP {inactive} [plasma membrane] → CDC42/GTP {active} [plasma membrane] + GDP
Catalysed by: FGD1 {active}
References, PMID: 8969170

Reaction 25
GTP + CDC42/GDP {inactive} [plasma membrane] → CDC42/GTP {active} [plasma membrane] + GDP
Catalysed by: DBS (MCF2L) {active}
References, PMID: 10523665

Reaction 26
GTP + CDC42/GDP {inactive} [plasma membrane] → CDC42/GTP {active} [plasma membrane] + GDP
Catalysed by: ASEF2/APC {active}
Where:
  ASEF2/APC {active} = complex of ASEF2 (SPATA13), APC
References, PMID: 19525225, 17599059, 17145773

Reaction 27
CDC42/GTP {active} [plasma membrane] + GDP → Phosphate + CDC42/GDP {inactive} [plasma membrane]
Catalysed by: MgcRacGAP (RACGAP1) {active}
References, PMID: 9497316

Reaction 28
CDC42/GTP {active} [plasma membrane] → Phosphate + CDC42/GDP {inactive} [plasma membrane]
Catalysed by: RHOGAP (ARHGAP1) {active} [cytoplasm]
References, PMID: 9268338, 9535855

Reaction 29
GTP + CDC42/GDP {inactive} [plasma membrane] → CDC42/GTP {active} [plasma membrane] + GDP
Catalysed by: Intersectin (ITSN1) {active}
References, PMID: 19356586

Reaction 30
GTP + CDC42/GDP {inactive} [plasma membrane] → CDC42/GTP {active} [plasma membrane] + GDP
Catalysed by: PLCgamma1/betaPIX/GIT1 {active}
Where:
  PLCgamma1/betaPIX/GIT1 {active} = complex of betaPIX (ARHGEF7), PLCgamma1 (PLCG1) {active, O4'-phospho-L-tyrosine}, GIT1
References, PMID: 17562871

Reaction 31
CDC42/GTP {active} [plasma membrane] → Phosphate + CDC42/GDP {inactive} [plasma membrane]
Catalysed by: ARHGAP17 {active}
References, PMID: 11431473

Reaction 32
GTP + CDC42/GDP {inactive} [plasma membrane] → CDC42/GTP {active} [plasma membrane] + GDP
Catalysed by: AND-34 (BCAR3) {active}
References, PMID: 12517963

Members (31): APC, ARHGAP1, ARHGAP10, ARHGAP17, ARHGDIA, ARHGEF25, ARHGEF6, ARHGEF7, ARHGEF9, BCAR3, CDC42, DNMBP, DOCK10, DOCK11, DOCK6, DOCK9, FARP2, FGD1, GIT1, ITSN1, ITSN2, MCF2, MCF2L, NGEF, NME1, PLCG1, RACGAP1, RALBP1, SPATA13, VAV2, VAV3